Pathway figure: Dysregulation of KRAS signaling pathway in PDAC tumors compared with that in the paired adjacent non-malignant tissues
Paper: Dysregulation of KRAS signaling in pancreatic cancer is not associated with KRAS mutations and outcome. Radmila Lemstrova, et al. Oncol Lett. 2017 Nov;14(5):5980-5988. PMC5661609, F1
Automatic matches of the figure's words to Homo sapiens gene names (unchecked): KRAS, PAK1, RASA1, RASA2, RHOA, GNAI1, GNAI2, PIK3CA, PIK3CG, GNAI3, MTOR, SRC, PTEN, PTK2, GRB2, SOS1, ARAF, MAP2K1, MKNK1, SHC1, BRAF, MAP2K2, MKNK2, RAF1, PRKCA, RALGDS, RALA, RALBP1

Caption: Dysregulation of KRAS signaling pathway in PDAC tumors compared with that in the paired adjacent non-malignant tissues. KRAS pathway map noting the differentially expressed genes in PDAC tumors compared with those in adjacent non-malignant tissues. Genes overexpressed in tumor tissue are in red, while downregulated genes are in blue. Genes not exhibiting differential expression are in black. KRAS, KRAS proto-oncogene, GTPase; PDAC, pancreatic ductal adenocarcinoma.
